Cd8b1 (MGI:MGI:88347)
GO-CAM causal activity model. Organism: Mus musculus.

Other statements:
- Cd8b1 (located in cell surface) [direct assay: PMID 14568922]
- Cd8b1 (located in external side of plasma membrane (part of T cell)) [direct assay: PMID 7589135]
- Cd8b1 (located in external side of plasma membrane) [direct assay: PMID 10704459]